Possible Homo sapiens genes, matched automatically to the figure's text: CYP7A1, CYP46A1, CH25H, CYP7B1, HSD11B1, CYP27A1, UGT3A1, IH

Caption: Synthesis and metabolism of repressors of SREBP processing and LXR ligands, 24S,25-EC, 25-HC, of the EBI2 ligand 7α,25-diHC and of the RORγt ligand 7β,26-diHC. Shown in the inset is 24S-HC, a repressor of SREBP processing and an LXR ligand formed from cholesterol by the enzyme CYP46A1. Full stereochemistry is shown only for the initial sterols in the pathways. Systematic names given in parenthesis. Enzymes are indicated where known. A broken arrows indicates a postulated pathway with associated enzyme.
Paper: Cholesterolomics: An update. William J. Griffiths, et al. Anal Biochem. 2017 May 1;524:56-67. PMC5378159, F1
Pathway figure: Synthesis and metabolism of repressors of SREBP processing and LXR ligands, 24S,25-EC, 25-HC, of the EBI2 ligand 7A,25-diHC and of the RORGt ligand 7B,26-diHC
